Organism: Homo sapiens

Steps:

Step 1: p14ARF mutant does not translocate to the nucleus
Failed reaction: it does not take place, and no products form. Normal inputs: p14ARF 60ins16 (CDKN2A)
Compartment: cytosol
A germline mutation affecting exon 1beta of the CDKN2A locus is associated with a familial melanoma syndrome. The mutation represents an insertion of 16 nucleotides (CGGCCCGCCGCGAGTG) between coding bases 60 and 61 in exon 1beta. This insertion results in a frameshift, starting at arginine codon at position 21 of p14ARF, with the first amino acid changed being valine at position 22, and ending with a premature stop codon at position 67. The mutant protein p14ARF V22Pfs*46 (p14ARF 60ins16) is unable to translocate to the nucleus and stabilize TP53 (Rizos, Puig et al. 2001).
Where:
  p14ARF 60ins16 (CDKN2A): with Replacement of residues 21 to 66 by PAASEGFRGSHPAAHGGVGSARGARRCGPRADATEEPASRAAAAS
References, PMID: 11571653

Genes (1): CDKN2A

Pathway: Evasion of Oxidative Stress Induced Senescence Due to p14ARF Defects
Reactome R-HSA-9646304

Part of: Diseases of Cellular Senescence

One of the two main protein products of the CDKN2A gene, p14ARF (CDKN2A transcript 4, CDKN2A-4, ARF), contributes to oxidative stress induced cellular senescence by stabilizing TP53 (p53). The function of p14ARF in p53 stabilization through sequestration of MDM2, a p53 ubiquitin ligase, depends on the nuclear localization of p14ARF and its ability to interact with MDM2. The nuclear localization signal and the MDM2 interaction domain map to the first 15 amino acids of the N-terminus of p14ARF. This region is encoded by the p14ARF-specific exon 1beta of CDKN2A. An independent MDM2-binding domain is localized at the C-terminus of p14ARF (Lohrum et al. 2000). Insertion of 16 nucleotides in exon 1beta results in a frameshift truncation of p14ARF, responsible for a familial melanoma syndrome in which the p16INK4A product of the CDKN2A gene is unaffected. This mutation is rare and has so far been reported in one family only. The mutant protein, p14ARF V22Pfs*46 has the nucleotide localization signal and the N-terminal MDM2 interaction region preserved, but is unable to translocate from the cytosol to the nucleus, possibly due to aberrant conformation (Rizos, Puig et al. 2001), and also lacks the C-terminal MDM2 interaction region. Relocation of wild type p14ARF to the cytosol has been observed in melanoma (Rizos, Darmanian et al. 2001) and aggressive thyroid papillary carcinoma (Ferru et al. 2006). Genomic deletion of exon 1beta, with exons 1alpha, 2 and 3 intact, has been reported in about 30% of melanoma cases with genomic deletions involving the CDKN2A locus (Freedberg et al. 2008). Several different familial melanoma germline mutations map to the exon 1beta splice donor site (Harland et al. 2005).
The ability of p14ARF to localize to the nucleolus also plays a role in p14ARF-mediated stabilization of p53. Mutations in exon 2 of the CDKN2A gene can lead to missense mutations in p14ARF that affect its nucleolar localization and p53 stabilization, but the exact mechanism has not been fully elucidated (Zhang and Xiong 1999, reviewed by Fontana et al. 2019).
References, PMID: 17117177, 11518711, 18505964, 30836703, 10801444, 15856016, 11571653, 10360174